Curated chemical-gene interactions, Comparative Toxicogenomics Database
Organism: Danio rerio

Interactions in context:
- the compound inhibits the reaction [bisphenol AF results in decreased activity of ACHE protein] (PMID 37423901)
- the compound inhibits the reaction [bisphenol AF results in decreased expression of ALCAMA mRNA] (PMID 37423901)
- the compound inhibits the reaction [bisphenol AF results in increased expression of BAXA mRNA] (PMID 37423901)
- the compound inhibits the reaction [bisphenol AF results in decreased expression of BCL2A mRNA] (PMID 37423901)
- the compound inhibits the reaction [bisphenol AF results in increased expression of CASP3A mRNA] (PMID 37423901)
- the compound inhibits the reaction [bisphenol AF results in increased expression of CASP9 mRNA] (PMID 37423901)
- the compound inhibits the reaction [bisphenol AF results in decreased activity of CAT protein] (PMID 37423901)
- the compound inhibits the reaction [bisphenol AF results in increased expression of CXCL8B.1 mRNA] (PMID 37423901)
- the compound inhibits the reaction [bisphenol AF results in decreased expression of ELAVL3 mRNA] (PMID 37423901)
- the compound inhibits the reaction [bisphenol AF results in increased expression of GAP43 mRNA] (PMID 37423901)
- the compound inhibits the reaction [bisphenol AF results in increased expression of IL1B mRNA] (PMID 37423901)
- the compound inhibits the reaction [bisphenol AF results in increased expression of IL6 mRNA] (PMID 37423901)
- the compound inhibits the reaction [bisphenol AF results in decreased expression of MBPA mRNA] (PMID 37423901)
- the compound inhibits the reaction [bisphenol AF results in decreased expression of SYN2A mRNA] (PMID 37423901)
- the compound inhibits the reaction [bisphenol AF results in increased expression of TNFA mRNA] (PMID 37423901)
- the compound inhibits the reaction [bisphenol AF results in decreased expression of TUBA1B mRNA] (PMID 37423901)

Effects on cell and tissue processes:
- the compound inhibits the reaction [bisphenol AF affects brain development], in Embryo, Nonmammalian (PMID 37423901)
- the compound inhibits the reaction [[bisphenol AF affects glutathione metabolic process] which results in decreased abundance of Glutathione], in Embryo, Nonmammalian (PMID 37423901)
- the compound inhibits the reaction [bisphenol AF results in decreased glutathione peroxidase activity], in Embryo, Nonmammalian (PMID 37423901)
- the compound inhibits the reaction [bisphenol AF results in decreased glutathione transferase activity], in Embryo, Nonmammalian (PMID 37423901)
- the compound results in decreased lipid biosynthetic process (PMID 25559859)
- the compound inhibits the reaction [[bisphenol AF affects lipid oxidation] which results in increased abundance of Malondialdehyde], in Embryo, Nonmammalian (PMID 37423901)
- the compound inhibits the reaction [bisphenol AF results in decreased locomotion involved in locomotory behavior], in Embryo, Nonmammalian (PMID 37423901)
- the compound inhibits the reaction [[bisphenol AF results in decreased locomotion involved in locomotory behavior] which results in decreased swimming behavior], in Embryo, Nonmammalian (PMID 37423901)
- the compound inhibits the reaction [bisphenol AF results in decreased superoxide dismutase activity], in Embryo, Nonmammalian (PMID 37423901)
- the compound inhibits the reaction [bisphenol AF results in decreased swimming behavior], in Embryo, Nonmammalian (PMID 37423901)
- the compound results in decreased triglyceride biosynthetic process (PMID 25559859)

Compound: Curcumin (MeSH D003474)
